Dimethylallyl diphosphate biosynthesis in Chlamydia felis (strain Fe/C-56) (Chlamydophila felis)

Class: Isoprenoid biosynthesis

Sub-pathway: dimethylallyl diphosphate from (2E)-4-hydroxy-3-methylbutenyl diphosphate
Step 1 of 1: 4-hydroxy-3-methylbut-2-enyl diphosphate reductase, gene ispH (CF0272), UniProt Q255J4, EC 1.17.7.4
  isopentenyl diphosphate + 2 oxidized [2Fe-2S]-[ferredoxin] + H2O = (2E)-4-hydroxy-3-methylbut-2-enyl diphosphate + 2 reduced [2Fe-2S]-[ferredoxin] + 2 H(+) [RHEA:24488]
  dimethylallyl diphosphate + 2 oxidized [2Fe-2S]-[ferredoxin] + H2O = (2E)-4-hydroxy-3-methylbut-2-enyl diphosphate + 2 reduced [2Fe-2S]-[ferredoxin] + 2 H(+) [RHEA:24825]
  Cofactors: [4Fe-4S] cluster
  Function: Catalyzes the conversion of 1-hydroxy-2-methyl-2-(E)-butenyl 4-diphosphate (HMBPP) into a mixture of isopentenyl diphosphate (IPP) and dimethylallyl diphosphate (DMAPP). Acts in the terminal step of the DOXP/MEP pathway for isoprenoid precursor biosynthesis.
  Evidence for the pathway: by sequence model
